Pathway figure: Signaling via the PI3K pathway and inhibition of PGE2 production by NSAIDs
Paper: NSAID Therapy for PIK3CA-Altered Colorectal, Breast, and Head and Neck Cancer. Yi Cai, et al. Adv Biol Regul. ;75:100653-100653. PMC7056575, F1
Text mining of the figure suggests these Homo sapiens genes: PDK1, PTEN, GSK3B, BAD, TSC2, TSC1

Caption: Activation of the PI3K/AKT pathway leads to stimulation mTORC1, as well as induction of COX enzymes. The induction of COX enzymes leads to production of immunosuppressive PGE2. NSAIDs, including aspirin, can inhibit COX-2 enzyme and reduce production of PGE2. PDK1, phosphoinositide-dependent kinase 1; PIP2, phosphatidylinositol 4,5-bisphosphate; PIP3, phosphatidylinositol 3,4,5-trisphosphate.
